1-(5-phosphoribosyl)-5-[(5-phosphoribosylamino)methylideneamino] imidazole-4-carboxamide isomerase (hisA, PA5141); also called Phosphoribosylformimino-5-aminoimidazole carboxamide ribotide isomerase

Organism: Pseudomonas aeruginosa PAO1
Location: Cytoplasm
General function: Involved in catalytic activity
Specific function: 1-(5-phosphoribosyl)-5-((5- phosphoribosylamino)methylideneamino)imidazole-4-carboxamide = 5- ((5-phospho-1-deoxyribulos-1-ylamino)methylideneamino)-1-(5- phosphoribosyl)imidazole-4-carboxamide

Metabolites
1-(5-phosphoribosyl)-5-((5-phosphoribosylamino)methylideneamino)imidazole-4-carboxamide; AICAR; PhosphoribosylformiminoAICAR-phosphate; Phosphoribulosylformimino-AICAR-P

Gene Ontology
Function: 1-(5-phosphoribosyl)-5-[(5-phosphoribosylamino)methylideneamino]imidazole-4-carboxamide isomerase activity; catalytic activity; intramolecular oxidoreductase activity; intramolecular oxidoreductase activity, interconverting aldoses and ketoses; isomerase activity
Process: cellular amino acid and derivative metabolic process; cellular amino acid metabolic process; cellular metabolic process; histidine biosynthetic process; histidine family amino acid metabolic process; histidine metabolic process; metabolic process